Type: peptide

Targets:
- RXFP3 [RXFP3] (agonist, full agonist; pIC50 6.9; human; PMID 14522968)
- RXFP4 [RXFP4] (agonist, partial agonist; pEC50 7.0; human; PMID 14522967)
- RXFP4 [RXFP4] (agonist, partial agonist; pIC50 6.9-7.1; human; PMID 15525639, 14522967)

Ligand: relaxin-3 (B chain)